A KEGG ortholog group

Diseases
- Myelodysplastic syndrome (H01481)
- Primary immunodeficiency disease (H01725)
- Peripheral T cell lymphoma (H01892)
- Myelodysplastic/myeloproliferative neoplasms (H02410)
- Chronic myelomonocytic leukemia (H02411)
- Atypical chronic myeloid leukemia (H02412)
- Beck-Fahrner syndrome (H02633)

Functional classification
- KEGG Orthology (KO) > Brite Hierarchies > Protein families: genetic information processing > Transcription factors
- KEGG Orthology (KO) > Brite Hierarchies > Protein families: genetic information processing > Chromosome and associated proteins
- Enzymes > 1. Oxidoreductases > 1.14  Acting on paired donors, with incorporation or reduction of molecular oxygen > 1.14.11  With 2-oxoglutarate as one donor, and incorporation of one atom of oxygen into each donor > 1.14.11.80  methylcytosine dioxygenase
- Transcription factors > Eukaryotic type > Zinc finger > CXXC CpG-binding proteins
- Chromosome and associated proteins > Eukaryotic type > Histone modification proteins > Histone demethylases

This ortholog is methylcytosine dioxygenase TET2/3.
KEGG ortholog K24309
Symbol: TET2_3
EC: 1.14.11.80

Genes in model organisms
- Homo sapiens (human): TET3, TET2
- Mus musculus (house mouse): Tet3, Tet2
- Drosophila melanogaster (fruit fly): Tet
- Rattus norvegicus (rat): Tet2, Tet3
- Danio rerio (zebrafish): tet2, tet3

References
- Mohamedali AM et al. Novel TET2 mutations associated with UPD4q24 in myelodysplastic syndrome. J Clin Oncol 27:4002-6 (2009) doi:10.1200/JCO.2009.22.6985
- Liu N et al. Intrinsic and extrinsic connections of Tet3 dioxygenase with CXXC zinc finger modules. PLoS One 8:e62755 (2013) doi:10.1371/journal.pone.0062755
- Ito S et al. Role of Tet proteins in 5mC to 5hmC conversion, ES-cell self-renewal and inner cell mass specification. Nature 466:1129-33 (2010) doi:10.1038/nature09303
